Lamb1: innate immunity interactions
Curated in InnateDB. Organism: Mus musculus.

- Eed physically associates with Lamb1 (physical association). coimmunoprecipitation, stem cell, embryo, PMID 24457600